Organism: Bos taurus
Type: enzyme
EC: 5.4.99.2
General function: Lipid transport and metabolism
Specific function: Involved in the degradation of several amino acids, odd-chain fatty acids and cholesterol via propionyl-CoA to the tricarboxylic acid cycle.

Reactions
R-Methylmalonyl-CoA => Succinyl-CoA

Associated metabolites
Cobalt; Succinyl-CoA; Methylmalonyl-CoA; Cobalamin

Pathways
Propanoate Metabolism (SMP0087248); Threonine and 2-Oxobutanoate Degradation (SMP0087262); Valine, Leucine, and Isoleucine Degradation (SMP0087234)

Protein: Methylmalonyl-CoA mutase, mitochondrial (gene MUT, UniProt Q9GK13, BMDBP00623)